Phosphamidon
KEGG compound C18689

[Properties]
* Formula: C10H19ClNO5P
* Exact mass: 299.0689
* Mol weight: 299.69

[Classification]
* Pesticides > Pesticides > Insecticides > Organophosphorus insecticides

[Cross-references]
* CAS: 13171-21-6
* PubChem: 124489363
